Caption: 13C5-Glutamine as a carbon source for the Krebs cycle. Glutamine carbons replenish the Krebs cycle through α-ketoglutarate and proceeds through the oxidative (pathway A) and through the reductive carboxylation (pathway B) to form 13C5-labeled (M5) citrate.
Paper: Barth Syndrome: Exploring Cardiac Metabolism with Induced Pluripotent Stem Cell-Derived Cardiomyocytes. Erica M. Fatica, et al. Metabolites. 2019 Dec;9(12):306. PMC6950123, F10
Pathway figure: 13C5-Glutamine as a carbon source for the Krebs cycle
